Pathway: peptidoglycan biosynthesis
Organism: Synechocystis sp. (strain ATCC 27184 / PCC 6803 / Kazusa)

Class: Cell wall biogenesis

Member: D-alanine--D-alanine ligase, gene ddl (slr1874), UniProt P73632, EC 6.3.2.4
  2 D-alanine + ATP = D-alanyl-D-alanine + ADP + phosphate + H(+) [RHEA:11224]
  Cofactors: Mg(2+), Mn(2+)
  Location: Cytoplasm
  Evidence for the pathway: by sequence model
Member: Probable peptidoglycan glycosyltransferase FtsW, gene ftsW (slr1267), UniProt P74180, EC 2.4.99.28
  [GlcNAc-(1->4)-Mur2Ac(oyl-L-Ala-gamma-D-Glu-L-Lys-D-Ala-D-Ala)](n)-di-trans,octa-cis-undecaprenyl diphosphate + beta-D-GlcNAc-(1->4)-Mur2Ac(oyl-L-Ala-gamma-D-Glu-L-Lys-D-Ala-D-Ala)-di-trans,octa-cis-undecaprenyl diphosphate = [GlcNAc-(1->4)-Mur2Ac(oyl-L-Ala-gamma-D-Glu-L-Lys-D-Ala-D-Ala)](n+1)-di-trans,octa-cis-undecaprenyl diphosphate + di-trans,octa-cis-undecaprenyl diphosphate + H(+) [RHEA:23708]
  Location: Cell inner membrane; Multi-pass membrane protein
  Function: Peptidoglycan polymerase that is essential for cell division.
  Evidence for the pathway: by similarity
Member: Phospho-N-acetylmuramoyl-pentapeptide-transferase, gene mraY (sll0657), UniProt Q55986, EC 2.7.8.13
  UDP-N-acetyl-alpha-D-muramoyl-L-alanyl-gamma-D-glutamyl-meso-2,6-diaminopimeloyl-D-alanyl-D-alanine + di-trans,octa-cis-undecaprenyl phosphate = di-trans,octa-cis-undecaprenyl diphospho-N-acetyl-alpha-D-muramoyl-L-alanyl-D-glutamyl-meso-2,6-diaminopimeloyl-D-alanyl-D-alanine + UMP [RHEA:28386]
  Cofactors: Mg(2+)
  Location: Cell inner membrane; Multi-pass membrane protein
  Evidence for the pathway: by sequence model
Member: UDP-N-acetylglucosamine 1-carboxyvinyltransferase, gene murA (slr0017), UniProt Q55673, EC 2.5.1.7
  phosphoenolpyruvate + UDP-N-acetyl-alpha-D-glucosamine = UDP-N-acetyl-3-O-(1-carboxyvinyl)-alpha-D-glucosamine + phosphate [RHEA:18681]
  Location: Cytoplasm
  Evidence for the pathway: by sequence model
Member: UDP-N-acetylenolpyruvoylglucosamine reductase, gene murB (slr1424), UniProt P74529, EC 1.3.1.98
  UDP-N-acetyl-alpha-D-muramate + NADP(+) = UDP-N-acetyl-3-O-(1-carboxyvinyl)-alpha-D-glucosamine + NADPH + H(+) [RHEA:12248]
  Cofactors: FAD
  Location: Cytoplasm
  Function: Cell wall formation.
Member: UDP-N-acetylmuramate--L-alanine ligase, gene murC (slr1423), UniProt P74528, EC 6.3.2.8
  UDP-N-acetyl-alpha-D-muramate + L-alanine + ATP = UDP-N-acetyl-alpha-D-muramoyl-L-alanine + ADP + phosphate + H(+) [RHEA:23372]
  Location: Cytoplasm
  Function: Cell wall formation.
  Evidence for the pathway: by sequence model
Member: UDP-N-acetylmuramoylalanine--D-glutamate ligase, gene murD (sll2010), UniProt P73668, EC 6.3.2.9
  UDP-N-acetyl-alpha-D-muramoyl-L-alanine + D-glutamate + ATP = UDP-N-acetyl-alpha-D-muramoyl-L-alanyl-D-glutamate + ADP + phosphate + H(+) [RHEA:16429]
  Location: Cytoplasm
Member: UDP-N-acetylmuramoyl-L-alanyl-D-glutamate--2,6-diaminopimelate ligase, gene murE (slr0528), UniProt Q55469, EC 6.3.2.13
  UDP-N-acetyl-alpha-D-muramoyl-L-alanyl-D-glutamate + meso-2,6-diaminopimelate + ATP = UDP-N-acetyl-alpha-D-muramoyl-L-alanyl-gamma-D-glutamyl-meso-2,6-diaminopimelate + ADP + phosphate + H(+) [RHEA:23676]
  Cofactors: Mg(2+)
  Location: Cytoplasm
  Evidence for the pathway: by sequence model
Member: UDP-N-acetylmuramoyl-tripeptide--D-alanyl-D-alanine ligase, gene murF (slr1351), UniProt P45450, EC 6.3.2.10
  D-alanyl-D-alanine + UDP-N-acetyl-alpha-D-muramoyl-L-alanyl-gamma-D-glutamyl-meso-2,6-diaminopimelate + ATP = UDP-N-acetyl-alpha-D-muramoyl-L-alanyl-gamma-D-glutamyl-meso-2,6-diaminopimeloyl-D-alanyl-D-alanine + ADP + phosphate + H(+) [RHEA:28374]
  Location: Cytoplasm
  Evidence for the pathway: by sequence model
Member: UDP-N-acetylglucosamine--N-acetylmuramyl-(pentapeptide) pyrophosphoryl-undecaprenol N-acetylglucosamine transferase, gene murG (slr1656), UniProt P74657, EC 2.4.1.227
  di-trans,octa-cis-undecaprenyl diphospho-N-acetyl-alpha-D-muramoyl-L-alanyl-D-glutamyl-meso-2,6-diaminopimeloyl-D-alanyl-D-alanine + UDP-N-acetyl-alpha-D-glucosamine = di-trans,octa-cis-undecaprenyl diphospho-[N-acetyl-alpha-D-glucosaminyl-(1->4)]-N-acetyl-alpha-D-muramoyl-L-alanyl-D-glutamyl-meso-2,6-diaminopimeloyl-D-alanyl-D-alanine + UDP + H(+) [RHEA:31227]
  Location: Cell inner membrane; Peripheral membrane protein; Cytoplasmic side
  Evidence for the pathway: by sequence model
Member: Glutamate racemase, gene murI (slr1746), UniProt P73737, EC 5.1.1.3
  L-glutamate = D-glutamate [RHEA:12813]
  Function: Provides the (R)-glutamate required for cell wall biosynthesis.
  Evidence for the pathway: by sequence model
Member: Probable lipid II flippase MurJ, gene murJ (slr0488), UniProt Q55179
  Location: Cell inner membrane; Multi-pass membrane protein
  Function: Involved in peptidoglycan biosynthesis. Transports lipid-linked peptidoglycan precursors from the inner to the outer leaflet of the cytoplasmic membrane.
  Evidence for the pathway: by sequence model
Member: Peptidoglycan editing factor PgeF, gene pgeF (slr1573), UniProt P74606, EC 3.5.-.-
  Cofactors: Cu(2+), Zn(2+)
  Location: Cytoplasm
  Function: Proofreading amidase that contributes to the maintenance of cell wall composition and integrity (By similarity). It prevents the mis-incorporation of both L-serine and glycine containing precursors into the peptidoglycan (PG) sacculi (By similarity). Acts by hydrolyzing UDP-N-acetylmuramoyl-L-serine (UDP-MurNAc-L-Ser) to release L-serine and UDP-N-acetylmuramoyl-glycine (UDP-MurNAc-Gly) to release glycine, thereby preventing the mis-incorporation of these amino acids into the PG and ensuring that only the correct PG precursor, UDP-MurNAc-L-Ala, is incorporated (By similarity).
  Evidence for the pathway: by similarity
